Chlorophyll biosynthesis in Trieres chinensis (Marine centric diatom) (Odontella sinensis)

Class: Porphyrin-containing compound metabolism

Member: Magnesium-chelatase subunit ChlI, gene chlI, UniProt P49469, EC 6.6.1.1
  protoporphyrin IX + Mg(2+) + ATP + H2O = Mg-protoporphyrin IX + ADP + phosphate + 3 H(+) [RHEA:13961]
  Location: Plastid, chloroplast
  Function: Involved in chlorophyll biosynthesis; introduces a magnesium ion into protoporphyrin IX to yield Mg-protoporphyrin IX.
